MNXR164979: reaction in the MetaNetX namespace

Reaction: a [histone H3]-L-lysine-9 (MNXM1089754) + formaldehyde (MNXM1364673) + CO2 (MNXM13) + succinate (MNXM25) = a [histone H3] N6-methyl-L-lysine-9 (MNXM1089755) + 2-oxoglutarate (MNXM1368744) + O2 (MNXM735438)
Mass and charge balanced.
Compounds:
- a [histone H3]-L-lysine-9 (MNXM1089754; metacycM:Histone-H3-K9), C6H13N2O*2, charge 1, SMILES [*]N[C@@H](CCCC[NH3+])C([*])=O
- formaldehyde (MNXM1364673; chebi:16842), CH2O, charge 0, SMILES [H]C([H])=O
- CO2 (MNXM13; chebi:16526), CO2, charge 0, SMILES O=C=O
- succinate (MNXM25; chebi:30031), C4H4O4, charge -2, SMILES O=C([O-])CCC(=O)[O-]
- a [histone H3] N6-methyl-L-lysine-9 (MNXM1089755; metacycM:Histone-H3-K9m1), C7H15N2O*2, charge 1, SMILES [*]N[C@@H](CCCC[NH2+]C)C([*])=O
- 2-oxoglutarate (MNXM1368744; chebi:16810), C5H4O5, charge -2, SMILES O=C([O-])CCC(=O)C(=O)[O-]
- O2 (MNXM735438; chebi:15379), O2, charge 0, SMILES O=O

The same reaction in each source database:
- MetaCyc RXN-20635: a [histone H3] N6-methyl-L-lysine-9 + 2-oxoglutarate + dioxygen => a [histone H3]-L-lysine-9 + formaldehyde + succinate + CO2
